Ligand: sorafenib
Type: synthetic organic, approved drug

Targets:
B-Raf proto-oncogene, serine/threonine kinase [BRAF] (inhibitor, inhibition; pIC50 7.7; human; PMID 15466206)
cyclin dependent kinase 19 [CDK19] (inhibitor, inhibition; pKd 7.0; human; PMID 26502155)
cyclin dependent kinase 8 [CDK8] (inhibitor, inhibition; pKd 7.0; human; PMID 26502155)
discoidin domain receptor tyrosine kinase 2 [DDR2] (inhibitor, inhibition; pIC50 8.0; human; PMID 23279183)
fibroblast growth factor receptor 1 [FGFR1] (inhibitor, inhibition; pIC50 6.2; human; PMID 21613405)
fibroblast growth factor receptor 1 [FGFR1] (inhibitor, inhibition; pIC50 6.2; human; PMID 15466206)
fms related receptor tyrosine kinase 3 [FLT3] (inhibitor, inhibition; pIC50 7.5; human; PMID 21613405)
fms related receptor tyrosine kinase 3 [FLT3] (inhibitor, inhibition; pIC50 7.2; human; PMID 15466206)
fms related receptor tyrosine kinase 4 [Flt4] (inhibitor, inhibition; pIC50 7.7; mouse; PMID 15466206)
kinase insert domain receptor [KDR] (inhibitor, inhibition; pKd 7.2; human; PMID 22037378)
kinase insert domain receptor [KDR] (inhibitor, inhibition; pIC50 7.1; human; PMID 15466206)
kinase insert domain receptor [KDR] (inhibitor, inhibition; pIC50 7.1; human; PMID 21613405)
KIT proto-oncogene, receptor tyrosine kinase [KIT] (inhibitor, inhibition; pIC50 7.2; human; PMID 21613405)
KIT proto-oncogene, receptor tyrosine kinase [KIT] (inhibitor, inhibition; pIC50 7.2; human; PMID 15466206)
platelet derived growth factor receptor beta [Pdgfrb] (inhibitor, inhibition; pIC50 7.2; mouse; PMID 15466206)
platelet derived growth factor receptor beta [PDGFRB] (inhibitor, inhibition; pIC50 7.2; human; PMID 21613405)
Raf-1 proto-oncogene, serine/threonine kinase [RAF1] (inhibitor, inhibition; pIC50 8.2; human; PMID 15466206)
ret proto-oncogene [RET] (inhibitor, inhibition; pIC50 7.9; human; PMID 23279183)
TNNI3 interacting kinase [TNNI3K] (inhibitor, binding, non-selective; pKd 6.6; human; PMID 18183025, 15711537)